Regulator: CAND2 (cullin associated and neddylation dissociated 2 (putative))
Species: Homo sapiens
Database: CollecTRI2
Regulator class: candidate transcription cofactor
Content: signed links from curated resources and from text mining of abstracts (ExTRI2); counts in brackets are statements of an increase or a decrease

Activated targets (2):
- MYOD1 (myogenic differentiation 1): ExTRI2 (2 up, 0 down); PMID 22613845
- GRK5 (G protein-coupled receptor kinase 5): ExTRI2; PMID 34605609
